Pathway: chorismate biosynthesis
Organism: Streptococcus pyogenes serotype M3 (strain ATCC BAA-595 / MGAS315)

Class: Metabolic intermediate biosynthesis

Sub-pathway: chorismate from D-erythrose 4-phosphate and phosphoenolpyruvate
Step 2 of 7: 3-dehydroquinate synthase, gene aroB (SpyM3_1280), UniProt P0CZ80, EC 4.2.3.4
  7-phospho-2-dehydro-3-deoxy-D-arabino-heptonate = 3-dehydroquinate + phosphate [RHEA:21968]
  Cofactors: NAD(+), Co(2+), Zn(2+)
  Location: Cytoplasm
  Function: Catalyzes the conversion of 3-deoxy-D-arabino-heptulosonate 7-phosphate (DAHP) to dehydroquinate (DHQ).
  Evidence for the pathway: by sequence model
Step 3 of 7: 3-dehydroquinate dehydratase, gene aroD (SpyM3_0543), UniProt P0CZ74, EC 4.2.1.10
  3-dehydroquinate = 3-dehydroshikimate + H2O [RHEA:21096]
  Evidence for the pathway: by sequence model
Step 4 of 7: Shikimate dehydrogenase (NADP(+)), gene aroE (SpyM3_1284), UniProt P0CZ76, EC 1.1.1.25
  shikimate + NADP(+) = 3-dehydroshikimate + NADPH + H(+) [RHEA:17737]
  Evidence for the pathway: by sequence model
Step 6 of 7: 3-phosphoshikimate 1-carboxyvinyltransferase, gene aroA (SpyM3_1027), UniProt P0CZ72, EC 2.5.1.19
  3-phosphoshikimate + phosphoenolpyruvate => 5-O-(1-carboxyvinyl)-3-phosphoshikimate + phosphate [RHEA:21256]
  Location: Cytoplasm
  Evidence for the pathway: by sequence model
Step 7 of 7: Chorismate synthase, gene aroC (SpyM3_0544), UniProt P0CZ78, EC 4.2.3.5
  5-O-(1-carboxyvinyl)-3-phosphoshikimate = chorismate + phosphate [RHEA:21020]
  Cofactors: FMNH2
  Function: Catalyzes the anti-1,4-elimination of the C-3 phosphate and the C-6 proR hydrogen from 5-enolpyruvylshikimate-3-phosphate (EPSP) to yield chorismate, which is the branch point compound that serves as the starting substrate for the three terminal pathways of aromatic amino acid biosynthesis. This reaction introduces a second double bond into the aromatic ring system.
  Evidence for the pathway: by sequence model
